Type: protein
Organism: Homo sapiens

Targets:
- [this protein] up-regulates the activity of GNA12 by binding. PMID 31160049
- [this protein] up-regulates the activity of GNA14 by binding. PMID 31160049
- [this protein] up-regulates the activity of GNAI1 by binding. PMID 31160049
- [this protein] up-regulates the activity of GNAI3 by binding. PMID 31160049
- [this protein] up-regulates the activity of GNAQ by binding. PMID 31160049

Regulator: MLNR
Identifier: O43193
Protein name: Motilin receptor